Combined Metabolic Activators Decrease Liver Steatosis by Activating Mitochondrial Metabolism in Hamsters Fed with a High-Fat Diet
Combined Metabolic Activators Decrease Liver Steatosis by Activating Mitochondrial Metabolism in Hamsters Fed with a High-Fat Diet. Hong Yang, et al. Biomedicines. 2021 Oct;9(10):1440. PMC8533474, F5

Significant increases (red) and decreases (blue) in genes and associated reporter metabolites in liver from hamsters in HFD + MI_D2 as compared to those in HFD group. (A) Reactions involved in one-carbon metabolism and transsulfuration pathway. (B) A summary of significantly expressed genes involved in one-carbon metabolism, transsulfuration pathway, fatty acid metabolism, oxidative phosphorylation (OXPHOS), BCAA degradation, TCA cycle and urea cycle. * Demonstrates the significance (adjusted p-value < 0.1). (C) Reactions involved in fatty acid metabolism in both mitochondria and peroxisome. Abbreviations: DMG, dimethylglycine; THF, tetrahydrofolate; SCFAs, short-chain fatty acids; MCFAs, medium-chain fatty acids; LCT, L-carnitine tartrate; GSH, glutathione; GSSG, glutathione disulfide; 3-PG, 3-phosphoglycerate; 3PSer, 3-phosphoserine; SAM, S-Adenosyl-l-methionine.

Candidate Homo sapiens genes, from OCR of the figure and alias matching: GNMT, PHGDH, CBS, BHMT2, CTH, GPX4, GPX1, PRDX5, ABCD1, SARDH, DMGDH, GSTK1, FAS, SLC27A5, ACOT8, SHMT2, MTHFD2, MTHFD1L, LCT, MPV17L, MTHFD1, ACSM1, ACSM3, ACSM5, ACSS2, ACSS3, SLC6A12, PRODH, MCCC2, GPT2, GPT, CPS1, BCAT2, ALDH2
Candidate Mus musculus genes, from OCR of the figure and alias matching: Gnmt, Phgdh, Cbs, Bhmt2, Cth, Gpx4, Gpx1, Prdx5, Abcd1, H20, Sardh, Dmgdh, Gstk1, Fas, Slc27a5, Acot8, Shmt2, Mthfd2, Mthfd1l, Lct, Mpv17l, Mthfd1, Acsm1, Acsm3, Acsm5, Acss2, Acss3, Slc6a12, T2, Prodh, Mccc2, Gpt2, Gpt, Cps1, Bcat2, Aldh2, nr
